TAM pathway signaling in innate immune cells
Age-related changes in expression and signaling of TAM receptor inflammatory regulators in monocytes. Xiaomei Wang, et al. Oncotarget. 2018 Feb 9;9(11):9572-9580. PMC5839385, F4

Schematic representation of some of the most relevant signalling intermediates in the intracellular signaling cascades triggered in response to ligation of TAM family member Mer by its ligand Protein S.

Possible Homo sapiens genes, matched automatically to the figure's text: MAL, MYD88, TRAF6, STAT1, GRB2, RAF1, IRF3, TRAF3, SOCS1, SOCS3, GAS6, FOS, JUN, ADAM17
